Reaction: neopentalenolactone D + NADP(+) + H2O = H(+) + O2 + NADPH + 1-deoxy-11-oxopentalenate
Mass and charge balanced.

The same reaction in each source database:
- KEGG: 1-Deoxy-11-oxopentalenate + NADPH + H+ + Oxygen <=> Neopentalenolactone D + NADP+ + H2O
- MetaCyc: 1-deoxy-11-oxopentalenate + dioxygen + NADPH + H+ => neopentalenolactone D + H2O + NADP+
- Rhea: 1-deoxy-11-oxopentalenate + NADPH + O2 + H(+) = neopentalenolactone D + NADP(+) + H2O
- ModelSEED: NADPH + O2 + H+ + 1-deoxy-11-oxopentalenate = H2O + NADP + neopentalenolactone D
- ModelSEED: NADPH + O2 + H+ + 1-Deoxy-11-oxopentalenate = H2O + NADP + Neopentalenolactone D

Names: 1-deoxy-11-oxopentalenate,NADH:oxygen oxidoreductase (neopentalenolactone-D forming); 1-deoxy-11-oxopentalenate monooxygenase (neopentalenolactone D producing); RXN-12661.c; neopentalenolactone D synthase
EC numbers: 1.14.13.-; 1.14.13.171 (neopentalenolactone D synthase)
Source identifiers: KEGG R10155, MetaCyc RXN-12661, Rhea 34639, ModelSEED rxn23089, ModelSEED rxn40044
MetaNetX MNXR113521
